Reaction: 2-Hydroxy-2H-benzo[h]chromene-2-carboxylate <-> cis-4-(1'-Hydroxynaphth-2'-yl)-2-oxobut-3-enoate (SABIO-RK)